Reaction: 2-Octaprenyl-3-methyl-6-methoxy- 1,4-benzoquinol + H(+) + O2 + NADPH = 2-Octaprenyl-3-methyl-5-hydroxy-6-methoxy-1,4-benzoquinol + NADP(+) + H2O
Mass and charge balanced.

The same reaction in each source database:
- BiGG: 2-Octaprenyl-3-methyl-5-hydroxy-6-methoxy-1,4-benzoquinol + H2O H2O + Nicotinamide adenine dinucleotide phosphate = 2-Octaprenyl-3-methyl-6-methoxy- 1,4-benzoquinol + H+ + Nicotinamide adenine dinucleotide phosphate - reduced + O2 O2
- BiGG: H2O H2O + Nicotinamide adenine dinucleotide phosphate + 2-Octaprenyl-3-methyl-5-hydroxy-6-methoxy-1,4-benzoquinol = H+ + Nicotinamide adenine dinucleotide phosphate - reduced + O2 O2 + 2-Octaprenyl-3-methyl-6-methoxy- 1,4-benzoquinol

Names: 2-Octaprenyl-3-methyl-6-methoxy-1,4-benzoquinol hydroxylase (NADPHl); 2-Octaprenyl-3-methyl-6-methoxy-1,4-benzoquinol hydroxylase(NADPH,mitochondrial)

Source identifiers: BiGG OMMBLHXy, BiGG OMMBLHXym
MetaNetX MNXR160179
